Working hypothesis of IRS-mediated control of protein synthesis
Insulin Receptor Substrate-1 Associates with Small Nucleolar RNA Which Contributes to Ribosome Biogenesis. Atsufumi Ozoe, et al. Front Endocrinol (Lausanne). 2014;5:24. PMC3941584, F4

A working hypothesis of IRS-mediated control of protein synthesis. Following IGF stimulation, intracellular signaling through IRS activates downstream PI3K–mTOR signaling pathway, which is well known to promote translation of mRNAs. Up-regulation of protein synthesis is supported by ribosome maturation, which is accomplished by multiple coordinated processes, including rRNA transcription and ribosome activation (e.g., ribosomal protein S6 phosphorylation). The transcribed rRNAs in nucleus undergo chemical modification by snoRNP complexes whose biogenesis is controlled by nuclear IRS-1.
